Pathway figure: Nanomaterials enhancing TAMs phagocytosis for the treatment of CRC via the CD47-SIRPA signaling pathway
Paper: Nanomaterials modulate tumor-associated macrophages for the treatment of digestive system tumors☆. Hao Li, et al. Bioact Mater. 2024 Jun;36(NA). PMC10965438, F4
Candidate Homo sapiens genes, from OCR of the figure and alias matching: SIRPA, CD47, MCL1, CALCR, CALR, SLC6A8, GNPTAB

Caption: Nanomaterials enhancing TAMs phagocytosis for the treatment of CRC via the CD47-SIRPα signaling pathway.(A) Do not eat me. The SIRPα receptor in macrophages binds to CD47 overexpressed by tumor cells and sends a “do not eat me” signal, leading to phagocytic resistance and immune evasion of cancer cells.(B) Nanomaterials enhancing TAMs phagocytosis for the treatment of CRC via the CD47-SIRPα signaling pathway. (1) Exo-SIRPα binds to CD47 on tumor cells, blocks the CD47-SIRPα signaling pathway, and enhances the tumor phagocytosis ability of macrophages. (2) SNALPssiCD47-Dox knocks out CD47 in tumor cells and induces ICD. ICD promotes CRT production and synergistically enhances TAM phagocytosis. TAMs, Tumor-associated macrophages; CRC, Colorectal cancer; SIRPα, Signal regulatory protein α; Exo-SIRPα, Exosomes-SIRPα; SNALPssiCD47-Dox, Stable nucleic acid-lipid particles loaded with short interfering RNA CD47and Doxorubicin; DOX, Doxorubicin; ICD, Immunogenic cell death; CRT, Calreticulin
